Pronephros development enabled by pkd2 Drer
GO-CAM causal activity model. Organism: Danio rerio.
Gene products: pkd2

Activities:
1. activity of pkd2 [mutant phenotype: PMID 34551202]
   is causally upstream of or within pronephros development [mutant phenotype: PMID 34551202]